Pathway figure: B cell receptor (BCR) signaling pathways
Paper: Targeting the B cell receptor pathway in non-Hodgkin lymphoma. Kelly Valla, et al. Expert Opin Investig Drugs. 2018 Jun;27(6):513-522. PMC6291828, F1
Automatic matches of the figure's words to Homo sapiens gene names (unchecked): BCR, AXL, CD79A, CD79B, CD19, BLNK, LYN, PTEN, BTK, SYK, PLCG2, MTOR, MALT1, BCL10, CARD11

Caption: BCR may be activated either by antigen binding or via cell-autonomous pathways. Antigen binding to extracellular BCR results in phosphorylation of immunoreceptor tyrosine-based activation motifs (ITAMs) within CD79a and CD79b, which act as intracellular docking sites for additional adaptor molecules and kinases such as LYN. LYN phosphorylates the tyrosine kinase SYK to continue signal propagation. SYK is also activated through autophosphorylation when bound directly to phosphorylated ITAMs, at which point it promotes further ITAM phosphorylation and activates downstream signaling cascades, including those mediated by Bruton’s tyrosine kinase (BTK) and phosphatidylinositol 3 kinase (PI3K). PI3K activation generates PIP3, which complexes with AXL and BLNK to recruit BTK, PLCγ2, and AKT to the plasma membrane. Tonic BCR activity is mediated by the PI3K/AKT pathway, which coordinates downstream pro-survival effectors and cell cycle regulators. In a separate pathway, activation of PLCγ2 downstream of BTK activates PKCβ, which phosphorylates IKK recruited by a complex of MALT1, BCL10, and CARD11. Phosphorylated IKK activates NF-κB transcription factors that translocate to the nucleus to promote expression of genes associated with survival and proliferation. A20 acts as a negative regulator of NF- κB, while SHIP-1 and PTEN phosphatases inhibit PI3K signaling by hydrolyzing PIP3.
